# References for The Nicalin (Nicalin) Family (TC 8.A.144)

McGilvray, P.T., S.A. Anghel, A. Sundaram, F. Zhong, M.J. Trnka, J.R. Fuller, H. Hu, A.L. Burlingame, and R.J. Keenan. (2020). An ER translocon for multi-pass membrane protein biogenesis. Elife 9:.